Caption: The anabolism of β-Alanine biosynthesis via uracil and L-aspartate. (A) The nucleotide base uracil can be degraded to β-alanine. The enzymes in this pathway are dihydrouracil dehydrogenase [EC 1.3.1.2], dihydropyrimidinase [EC 3.5.2.2] and β-ureidopropionase [EC 3.5.1.6]. (B) Aspartate 1-decarboxylase [EC 4.1.1.11] can directly decarboxylate L-aspartate into β-alanine, which may feed into Coenzyme A biosynthesis via pantothenate.
Paper: The Synthesis and Role of β-Alanine in Plants. Anutthaman Parthasarathy, et al. Front Plant Sci. 2019;10:921. PMC6657504, F4
Pathway figure: The anabolism of Beta-Alanine biosynthesis via uracil and L-aspartate
